Pathway figure: Mechanisms whereby brown and beige adipocytes take up and utilize glucose to influence whole body insulin sensitivity and glucose tolerance
Paper: Mechanisms of insulin resistance related to white, beige, and brown adipocytes. Michael P. Czech. Mol Metab. 2020 Apr;34:27-42. PMC6997501, F3

Caption: Mechanisms whereby brown and beige adipocytes take up and utilize glucose to influence whole body insulin sensitivity and glucose tolerance. BAT and beige adipocytes are extremely active in taking up glucose, which may contribute significantly to systemic glucose disposal, at least during cold exposure. Left, insulin signaling to GLUT4: Insulin signaling through Akt to stimulate GLUT4 translocation to the plasma membrane operates as in WAT and BAT, but appears to contribute less to overall glucose uptake in BAT. Obesity does attenuate this pathway in BAT as it does in WAT. Middle, norepinephrine (NE) signaling to GLUT1: Upon stimulation of sympathetic innervation in BAT or WAT, brown and beige adipocytes activate a novel mTORC2-dependent pathway to cause GLUT1 trafficking to the plasma membrane. This significantly stimulates glucose uptake while also activating lipolysis and lipoprotein-based triglyceride hydrolysis to provide fatty acid substrates for uncoupled respiration through UCP1 upregulation. Surprisingly, the mTORC1 complex was found to mediate the expression of UCP1. Right, glucose uptake for oxidation: Glucose uptake in BAT and beige adipocytes is both oxidized and converted to fatty acids by upregulated de novo lipogenesis enzymes during NE stimulation. The newly synthesized fatty acids are thought to be rapidly oxidized in chronic uncoupled respiration. The effects of obesity on GLUT1 translocation and glucose utilization in BAT are less well studied, but the limited data available indicate diminished glucose uptake in BAT in obesity. A key unanswered question is the degree to which altered brown and beige adipocyte metabolites affect the secretion of both beneficial and deleterious batokines that regulate systemic metabolism and the effects of obesity on such regulation.
